Curated chemical-gene interactions, Comparative Toxicogenomics Database
Organism: Mus musculus

The compound results in decreased activity of protein:
- Acp5 (PMID 24444335)

Interactions in context:
- the compound inhibits the reaction [Lipopolysaccharides results in increased phosphorylation of CHUK protein] (PMID 21048310)
- the compound inhibits the reaction [Antigens, Dermatophagoides results in decreased expression of IFNG mRNA] (PMID 27085937)
- the compound inhibits the reaction [Antigens, Dermatophagoides results in increased expression of IL4 mRNA] (PMID 27085937)
- the compound inhibits the reaction [Lipopolysaccharides results in increased phosphorylation of MAPK1 protein] (PMID 21048310, 28512713)
- the compound inhibits the reaction [Lipopolysaccharides results in increased phosphorylation of MAPK3 protein] (PMID 21048310)
- the compound inhibits the reaction [Lipopolysaccharides results in increased phosphorylation of MAPK8 protein] (PMID 21048310)
- the compound inhibits the reaction [TNFSF11 protein results in increased expression of NFATC1 mRNA] (PMID 24444335)
- the compound inhibits the reaction [Lipopolysaccharides results in increased expression of NOS2 protein] (PMID 21048310)
- the compound inhibits the reaction [[Lipopolysaccharides results in increased expression of NOS2 protein] which results in increased abundance of Nitric Oxide] (PMID 28512713)
- the compound inhibits the reaction [Lipopolysaccharides results in increased expression of PTGS2 protein] (PMID 21048310, 28512713)
- the compound inhibits the reaction [Lipopolysaccharides results in increased activity of and results in increased localization of RELA protein] (PMID 28512713)
- the compound inhibits the reaction [Lipopolysaccharides results in increased expression of and results in increased phosphorylation of SRC protein] (PMID 28512713)

Effects on cell and tissue processes:
- the compound inhibits the reaction [Antigens, Dermatophagoides results in increased mast cell migration], in Ear, Dermis (PMID 27085937)
- the compound inhibits the reaction [Lipopolysaccharides results in increased NF-kappaB binding], in Macrophages (PMID 21048310)
- the compound inhibits the reaction [TNFSF11 results in increased positive regulation of MAP kinase activity], in Bone Marrow, Macrophages (PMID 24444335)
- the compound inhibits the reaction [Lipopolysaccharides results in increased positive regulation of microglial cell activation], in Microglia (PMID 28512713)
- the compound inhibits the reaction [Lipopolysaccharides results in increased positive regulation of microglial cell migration], in Microglia (PMID 28512713)
- the compound inhibits the reaction [Lipopolysaccharides results in increased positive regulation of nitric oxide biosynthetic process], in Macrophages (PMID 21048310)
- the compound inhibits the reaction [TNFSF11 results in increased positive regulation of osteoclast differentiation], in Bone Marrow, Macrophages (PMID 24444335)
- NFATC1 protein inhibits the reaction [the compound inhibits the reaction [TNFSF11 results in increased positive regulation of osteoclast differentiation]], in Bone Marrow, Macrophages (PMID 24444335)

Compound: matairesinol (MeSH C068935)
